MNXR116877: RXN-11353.c

Reaction: nicotinate + Acceptor + H2O = a reduced two electron carrier + 6-hydroxynicotinate
Not balanced or not checked.
EC numbers: 1.17.99; 1.17.99.-

The same reaction in each source database:
- MetaCyc RXN-11353: nicotinate + H2O + an oxidized electron carrier => 6-hydroxynicotinate + a reduced two electron carrier
- ModelSEED rxn21664 (RXN-11353.c): H2O + Niacin + Acceptor = 6-Hydroxynicotinate + Donor-H2
